OptoBI-1
Type: synthetic organic

Targets:
TRPC6 [TRPC6] (activator, activation; human; photoswitch activation; concentration range: 1-2x10-5M; PMID 30997005)
TRPC7 [TRPC7] (activator, activation; human; photoswitch activation; concentration range: 1-2x10-5M; PMID 30997005)